KRTCAP2: innate immunity interactions
Curated in InnateDB. Organism: Homo sapiens.

- APP interacts with KRTCAP2 (physical association). protein array, PMID 21832049